Target: RUFY1
Organism: Homo sapiens
Identifier: Q96T51
Protein name: RUN and FYVE domain-containing protein 1

Regulation collected from pathway and interaction resources:
1. RAB4A (Ras-related protein Rab-4A) activates RUFY1 [HINT, HPRD, Lit-BM-17, SIGNOR, Wang; PMID 14617813, 20534812, 11172003]
2. BMX (Cytoplasmic tyrosine-protein kinase BMX) activates RUFY1 [HPRD, Lit-BM-17, MPPI, PhosphoPoint, PhosphoSite, SIGNOR, SPIKE, iPTMnet, phosphoELM; PMID 11877430, 16189514]
3. RAB14 (Ras-related protein Rab-14) activates RUFY1 [HINT, Lit-BM-17, SIGNOR; PMID 20534812, 36282215]
4. ATM (Serine-protein kinase ATM) acts on RUFY1 [SPIKE; PMID 17525332]
5. EPHA3 (Ephrin type-A receptor 3) acts on RUFY1 [HPRD, PhosphoPoint; PMID 11877430]
6. PRKCA (Protein kinase C alpha type) acts on RUFY1 [PhosphoSite; PMID 1656468]
7. Phosphorylation at Tyr389 by BMX [KEA, PhosphoSite, SIGNOR, phosphoELM; PMID 11877430]
8. Phosphorylation at Tyr400 by BMX [KEA, PhosphoSite, SIGNOR, phosphoELM; PMID 11877430]; PRKCA [KEA; PMID 1656468]
9. Binding partners, no direction known: PIAS2 [InnateDB, Lit-BM-17; PMID 21988832]; RUFY1 [HuRI, IntAct; PMID 32296183]; UTP25 [HuRI, IntAct; PMID 25416956, 29892012, 31515488, 32296183]

Intercellular roles and location: intracellular